Selenic Acid
Homo sapiens, Comparative Toxicogenomics Database, MeSH D064586

Selenic Acid results in increased expression of protein:
- GPX1, TXNRD1, TXNRD2 (PMID 31585128)
- GSR, NOS1, SOD2 (PMID 21215776)

Selenic Acid results in increased activity of protein:
- CASP3 (PMID 21215776)
- STAT3 (PMID 22366233)

Selenic Acid affects the localization of protein:
- FUS (PMID 31585128)
- SOD1 (PMID 21215776)

Selenic Acid results in decreased phosphorylation of protein:
- MAPK1, MAPK3 (PMID 21215776)

Selenic Acid results in decreased activity of protein:
- PTPN1 (PMID 22366233)

Selenic Acid results in increased phosphorylation of protein:
- RELA (PMID 21215776)

Selenic Acid results in decreased expression of protein:
- SOD1 (PMID 31585128)

Selenic Acid results in increased glutathionylation of protein:
- TUBA4A (PMID 31585128)

Interactions in context:
- AQP9 protein results in increased uptake of Selenic Acid analog (PMID 28798983)
- arsenite inhibits the reaction [AQP9 protein results in increased uptake of Selenic Acid analog] (PMID 28798983)
- Phloretin inhibits the reaction [AQP9 protein results in increased uptake of Selenic Acid analog] (PMID 28798983)
- Selenic Acid promotes the reaction [TUBA4A protein binds to FUS protein] (PMID 31585128)
- PAPSS1 protein binds to and affects the metabolism of Selenic Acid (PMID 15065880)
- Selenic Acid promotes the reaction [TUBA4A protein binds to TIA1 protein] (PMID 31585128)

Effects on cell and tissue processes:
- Selenic Acid affects mitochondrion localization, in Neurons, Cell Line, Tumor (PMID 31585128)
- Selenic Acid affects negative regulation of phosphoprotein phosphatase activity, in Microvessels, Endothelial Cells, Cells, Cultured (PMID 22366233)
- Selenic Acid results in decreased neuron projection extension, in Neurons, Cell Line, Tumor (PMID 31585128)
- Selenic Acid promotes the reaction [LIF protein affects positive regulation of tyrosine phosphorylation of STAT protein], in Microvessels, Endothelial Cells, Cells, Cultured (PMID 22366233)
- Selenic Acid results in increased reactive oxygen species biosynthetic process, in Neurons, Cell Line, Tumor (PMID 31585128)
- [Selenic Acid results in increased reactive oxygen species biosynthetic process] which results in increased abundance of Reactive Oxygen Species, in Neurons, Cell Line, Tumor (PMID 31585128)
- Selenic Acid affects regulation of inflammatory response, in Microvessels, Endothelial Cells, Cells, Cultured (PMID 22366233)
